# Aspartate kinase (Lysine-sensitive aspartokinase 3, lysC, UniProt P08660)

Organism: Escherichia coli K-12
EC: 2.7.2.4
Copies in the complex: 2

## Reactions catalysed
L-Aspartic acid + Adenosine triphosphate => Adenosine diphosphate + L-Aspartyl-4-phosphate

## Regulation
L-Lysine inhibits (-) Aspartate kinase

## Function
Involved in amino acid binding. ATP + L-aspartate = ADP + 4-phospho-L- aspartate.